Thiamine metabolism (SABIO-RK pathway)

1. O2 + Thiamin <-> H2O2 + Thiamine aldehyde
2. ATP + Thiamin <-> AMP + Thiamine diphosphate
   thiamine diphosphokinase (EC 2.7.6.2): Arabidopsis thaliana TPK1 (B9DGU7), TPK2 (F4IV16); Schizosaccharomyces pombe tnr3 (P41888)
   activators (+): Mg2+
   cofactors: Mg2+
3. H2O + Thiamin <-> 4-Amino-5-hydroxymethyl-2-methylpyrimidine + 5-(2-Hydroxyethyl)-4-methylthiazole
4. ATP + Thiamin <-> ADP + Thiamine monophosphate
5. Phosphate + Thiamin <-> H2O + Thiamine monophosphate
6. Thiamin + Pyridine <-> Heteropyrithiamine + 5-(2-Hydroxyethyl)-4-methylthiazole
7. Pyruvate + Glyceraldehyde 3-phosphate <-> 5-(2-Hydroxyethyl)-4-methylthiazole
8. D-Glyceraldehyde 3-phosphate + Pyruvate <-> CO2 + 1-Deoxy-D-xylulose 5-phosphate
   1-deoxy-D-xylulose-5-phosphate synthase (EC 2.2.1.7): Escherichia coli dxs (P77488)
   inhibitors (-): 3-Fluoropyruvate; D-Glyceraldehyde; Methylacetylphosphonate
   cofactors: Thiamine diphosphate
9. H2O + O2 + Thiamine aldehyde <-> H2O2 + Thiamine acetic acid
10. H2O + Thiamine diphosphate <-> Phosphate + Thiamine monophosphate
11. ATP + Thiamine diphosphate <-> ADP + Thiamine triphosphate
12. ATP + 4-Amino-5-hydroxymethyl-2-methylpyrimidine <-> ADP + 4-Amino-2-methyl-5-phosphomethylpyrimidine
   hydroxymethylpyrimidine kinase (EC 2.7.1.49): Bacillus subtilis pdxK (P39610); Zea mays bth1 (Q2UVH9)
13. 4-Amino-5-hydroxymethyl-2-methylpyrimidine <-> Aminoimidazole ribotide
14. ATP + 5-(2-Hydroxyethyl)-4-methylthiazole <-> ADP + 4-Methyl-5-(2-phosphoethyl)-thiazole
15. ATP + Thiamine monophosphate <-> ADP + Thiamine diphosphate
   dTMP kinase (EC 2.7.4.9): Homo sapiens DTYMK (P23919); Mus musculus Dtymk (P97930); Rattus norvegicus
16. H2O + Thiamine triphosphate <-> Phosphate + Thiamine diphosphate
   thiamine-triphosphatase (EC 3.6.1.28): Mus musculus Thtpa (Q8JZL3)
   cofactors: Mg2+
17. ATP + 4-Amino-2-methyl-5-phosphomethylpyrimidine <-> ADP + 2-Methyl-4-amino-5-hydroxymethylpyrimidine diphosphate
18. 2-Methyl-4-amino-5-hydroxymethylpyrimidine diphosphate + 4-Methyl-5-(2-phosphoethyl)-thiazole <-> Diphosphate + Thiamine monophosphate
   thiamine-phosphate diphosphorylase (EC 2.5.1.3): Arabidopsis thaliana TH1 (Q5M731); Escherichia coli thiE (P30137); Zea mays bth1 (Q2UVH9)
   inhibitors (-): ATP